Pathway figure: Up-regulated genes in basal cell carcinoma compared with normal skin, overlaid on the KEGG “Pathways in Cancer” pathway
Paper: The transcriptional landscape analysis of basal cell carcinomas reveals novel signalling pathways and actionable targets. Ivan V Litvinov, et al. Life Sci Alliance. 2021 Jul;4(7):e202000651. PMC8200290, F1
Candidate Homo sapiens genes, from OCR of the figure and alias matching: MAG, CRKL, APC, CUL2, KL, MAL

Caption: In red are significant target genes. Multiple hypothesis-corrected P-value was P = 3.9 × 10−03.
